Organism: Thermoanaerobacterales
Source: RegPrecise 3
Regulator type: Transcription factor
Genomes: Thermoanaerobacter ethanolicus X514 (4 genes); Carboxydothermus hydrogenoformans Z-2901 (4 genes); Thermoanaerobacter tengcongensis MB4 (4 genes); Caldicellulosiruptor saccharolyticus DSM 8903 (5 genes); Anaerocellum thermophilum DSM 6725 (5 genes)
Most common sites: AGTGTTATATAATTATATAACACT, AGTGTTATATAATTATATAACAGT, ACTGTTATATAATTATATAACAGC, ACTGTTATATTATTATATAACAGT

Regulated gene orthologs, most conserved first:
- Csac_2166 (Transcriptional regulator, GntR family): 5 of 5 genomes (Teth514_0374, CHY_0445, TTE0438, Csac_2166, Athe_0960)
- THA_1502 (ABC transporter, permease protein): 5 of 5 genomes (Teth514_0373, CHY_0447, TTE0437, Csac_2164, Athe_0961)
- THA_1501 (ABC transporter, ATP-binding protein): 5 of 5 genomes (Teth514_0372, CHY_0448, TTE0436, Csac_2162, Athe_0963)
- THA_1504 (hypothetical protein): 3 of 5 genomes (Teth514_0375, TTE0439, Athe_0959)
- THA_1503 (Transcriptional regulator, GntR family): 2 of 5 genomes (CHY_0446, Csac_2165)
- Athe_0962 (dipeptidyl aminopeptidase/acylaminoacyl-peptidase-like protein): 2 of 5 genomes (Csac_2163, Athe_0962)

Regulog: Csac_2166 - Thermoanaerobacterales
Biological process: Multidrug resistance; Multidrug efflux
Regulator family: GntR/Others
